Organism: Homo sapiens

Complexes listed under this subunit:
1. PYGM, [this subunit] [KEGG-MEDICUS]
2. PYGL, [this subunit] [KEGG-MEDICUS]
3. PYGB, [this subunit] [KEGG-MEDICUS]

Subunit: AGL